NKIRAS1 (Homo sapiens): relations recorded in Comparative Toxicogenomics Database
This database curates links between chemicals and genes. Its gene-to-gene pairs are inferred by rule, often only because both genes are linked to the same chemical, so the cited papers may not show a direct effect.

NKIRAS1 has its expression controlled by NOG [PMID 27188386].
NKIRAS1 is affected by 2-methylcholine [PMID 21179406]; 5-fluorouracil [PMID 16584549]; acrylamide [PMID 32763439]; benzo[a]pyrene diol epoxide I [PMID 26238291]; copper(II) sulfate [PMID 19549813]; dorsomorphin [PMID 27188386]; doxorubicin [PMID 29803840]; formaldehyde [PMID 20655997]; lead(0) [PMID 28903495]; methyl methanesulfonate [PMID 23649840]; o-anisidine [PMID 28089782]; phenobarbital [PMID 19159669]; quercetin [PMID 21632981]; temozolomide [PMID 31758290]; trichostatin A [PMID 26272509, 27188386, 28542535]; valproic acid [PMID 19136453, 29154799].